Phosphorylase a (cpd12067) in ModelSEED biochemistry

Synonyms: [Phosphorylase a]

KEGG C02307

Formed in:
- 2 ATP + Phosphorylase b <=> 2 ADP + Phosphorylase a (rxn05769, EC 2.7.11.19)
- 4 ATP + 2 Phosphorylase b <=> 4 ADP + Phosphorylase a (rxn14392, EC 2.7.11.19)
Consumed in:
- 4 H2O + Phosphorylase a <=> 4 Phosphate + 2 Phosphorylase b (rxn05770, EC 3.1.3.17)